Organism: Thermosipho africanus (strain TCF52B)

Sub-pathway: N-acetyl-alpha-D-glucosamine 1-phosphate from alpha-D-glucosamine 6-phosphate (route II)
Step 2 of 2: Bifunctional protein GlmU, gene glmU (THA_395), UniProt B7IFM4, EC 2.7.7.23, 2.3.1.157
  alpha-D-glucosamine 1-phosphate + acetyl-CoA = N-acetyl-alpha-D-glucosamine 1-phosphate + CoA + H(+) [RHEA:13725]
  N-acetyl-alpha-D-glucosamine 1-phosphate + UTP + H(+) = UDP-N-acetyl-alpha-D-glucosamine + diphosphate [RHEA:13509]
  Cofactors: Mg(2+)
  Location: Cytoplasm
  Evidence for the pathway: by sequence model

Sub-pathway: UDP-N-acetyl-alpha-D-glucosamine from N-acetyl-alpha-D-glucosamine 1-phosphate
Step 1 of 1: Bifunctional protein GlmU, gene glmU (THA_395), UniProt B7IFM4, EC 2.7.7.23, 2.3.1.157
  alpha-D-glucosamine 1-phosphate + acetyl-CoA = N-acetyl-alpha-D-glucosamine 1-phosphate + CoA + H(+) [RHEA:13725]
  N-acetyl-alpha-D-glucosamine 1-phosphate + UTP + H(+) = UDP-N-acetyl-alpha-D-glucosamine + diphosphate [RHEA:13509]
  Cofactors: Mg(2+)
  Location: Cytoplasm
  Evidence for the pathway: by sequence model

Pathway: UDP-N-acetyl-alpha-D-glucosamine biosynthesis (nucleotide-sugar biosynthesis) in Thermosipho africanus (strain TCF52B).
